Caption: Biosynthetic pathway of curcuminoid []
Paper: A New Perspective on the Treatment of Alzheimer's Disease and Sleep Deprivation-Related Consequences: Can Curcumin Help?. Esra Küpeli Akkol, et al. Oxid Med Cell Longev. 2022;2022:6168199. PMC8769857, F5
Pathway figure: New Perspective on the Treatment of Alzheimer's Disease and Sleep Deprivation-Related Consequences: Can Curcumin Help?
